biotin biosynthesis from 8-amino-7-oxononanoate II

5 reactions in ModelSEED biochemistry, ordered through shared intermediates.

1. L-lysine:8-amino-7-oxononanoate aminotransferase (rxn40439): L-Lysine + 8-Amino-7-oxononanoate <=> 7-8-Diaminononanoate + Allysine. EC 2.6.1.105; dG'0 0.6 +/- 0.4 kcal/mol (eQuilibrator)
2. 7,8-Diaminononanoate:carbon-dioxide cyclo-ligase (rxn02277): ATP + CO2 + 7-8-Diaminononanoate <=> ADP + Phosphate + 3 H+ + Dethiobiotin. EC 6.3.3.3
3. biotin synthase (rxn17731): 2 S-Adenosyl-L-methionine + L-Cysteine + Dethiobiotin => L-Alanine + 2 L-Methionine + BIOT + 2 5'-Deoxyadenosine. EC 2.8.1.6
4. biotin synthase (rxn17732): 2 S-Adenosyl-L-methionine [inside] + L-Cysteine [outside] + Dethiobiotin [inside] + Sulfurated-Sulfur-Acceptors [inside] <=> L-Alanine [outside] + 2 L-Methionine [inside] + BIOT [inside] + 2 5'-Deoxyadenosine [inside] + Unsulfurated-Sulfur-Acceptors [inside]. EC 2.8.1.6
5. unnamed reaction (rxn46205): 2 S-Adenosyl-L-methionine + Dethiobiotin + 2 Reduced-2Fe-2S-Ferredoxins + Sulfurated-Sulfur-Acceptors <=> 2 L-Methionine + H+ + BIOT + 2 5'-Deoxyadenosine + 2 Oxidized-2Fe-2S-Ferredoxins + Unsulfurated-Sulfur-Acceptors. EC 2.8.1.6

Classes: Biotin Biosynthesis; Vitamin Biosynthesis; Cofactor, Prosthetic Group, Electron Carrier, and Vitamin Biosynthesis

Contained in: biotin biosynthesis II